PPP1R9B: innate immunity interactions
Curated in InnateDB. Organism: Homo sapiens.

- SUZ12 interacts with PPP1R9B (physical association). anti bait coimmunoprecipitation, epithelial cell, prostate gland, PMID 24457600; affinity chromatography technology, PMID 24457600